chmp1a (ZFIN:ZDB-GENE-040426-1474)
GO-CAM causal activity model. Organism: Danio rerio.

Annotated activities:
- chmp1a acts causally upstream of or within cerebellum development [mutant phenotype: PMID 23023333]